Methanosarcina-phenazine hydrogenase
Rhea reaction RHEA:24436

Enzyme classification: EC 1.12.98.3, Methanosarcina-phenazine hydrogenase
Equation: methanophenazine + H2 = dihydromethanophenazine
Left side:
- methanophenazine: CHEBI:29118; formula C37H50N2O, charge 0; SMILES CC(C)=CCC/C(C)=C/CC/C(C)=C/CC/C(C)=C/CCC(C)CCOc1ccc2nc3ccccc3nc2c1
- H2 [dihydrogen]: CHEBI:18276; formula H2, charge 0; SMILES [H][H]
Right side:
- dihydromethanophenazine: CHEBI:50375; formula C37H52N2O, charge 0; SMILES CC(C)=CCC/C(C)=C/CC/C(C)=C/CC/C(C)=C/CCC(C)CCOc1ccc2c(c1)Nc1ccccc1N2
Reaction SMILES (left to right): CC(C)=CCC/C(C)=C/CC/C(C)=C/CC/C(C)=C/CCC(C)CCOC1=CC2=N/C3=CC=CC=C3/N=C\2C=C1.[H][H]>>CC(C)=CCC/C(C)=C/CC/C(C)=C/CC/C(C)=C/CCC(C)CCOC1=CC2=C(C=C1)NC1=C(C=CC=C1)N2
Status: approved, chemically balanced.
Gene Ontology function: GO:0051911 Methanosarcina-phenazine hydrogenase activity
Cross-references: MetaCyc RXN-7733; KEGG R09095

Enzymes curated in Swiss-Prot (6 proteins, 1 organisms):
- Methanosarcina mazei (strain ATCC BAA-159 / DSM 3647 / Goe1 / Go1 / JCM 11833 / OCM 88) (Methanosarcina frisia): vhtA, F420 non-reducing hydrogenase II large subunit (F1SVF8; curator inference; PMID:24333786); vhtG, F420 non-reducing hydrogenase II small subunit (Q50225; curator inference; PMID:24333786); vhtC, F420 non-reducing hydrogenase II cytochrome subunit (Q50227; curator inference; PMID:24333786); vhoG, F420 non-reducing hydrogenase I small subunit (Q50248; curator inference; PMID:10471795, PMID:24333786, PMID:9555882); vhoA, F420 non-reducing hydrogenase I large subunit (Q50249; curator inference; PMID:10471795, PMID:24333786, PMID:9555882); vhoC, F420 non-reducing hydrogenase I cytochrome subunit (Q50250; curator inference; PMID:10471795, PMID:24333786, PMID:9555882)

Literature: PMID:9555882, PMID:10941105, PMID:10471795
